RHEA:83975: N(4)-{beta-D-GlcNAc-(1->2)-alpha-D-Man-(1->3)-[beta-D-GlcNAc-(1->2)-alpha-D-Man-(1->6)]-beta-D-Man-(1->4)-beta-D-GlcNAc-(1->4)-beta-D-GlcNAc}-L-asparaginyl-[protein] + UDP-alpha-D-galactose = an N(4)-{beta-D-Gal-(1->4)-beta-D-GlcNAc-(1->2)-alpha-D-Man-(1->3)-[beta-D-GlcNAc-(1->2)-alpha-D-Man-(1->6)]-beta-D-Man-(1->4)-beta-D-GlcNAc-(1->4)-beta-D-GlcNAc}-L-asparaginyl-[protein] + UDP + H(+)

Left side:
- N(4)-{beta-D-GlcNAc-(1->2)-alpha-D-Man-(1->3)-[beta-D-GlcNAc-(1->2)-alpha-D-Man-(1->6)]-beta-D-Man-(1->4)-beta-D-GlcNAc-(1->4)-beta-D-GlcNAc}-L-asparaginyl-[protein]: GENERIC:13526; reactive part N(4)-{beta-D-GlcNAc-(1->2)-alpha-D-Man-(1->3)-[beta-D-GlcNAc-(1->2)-alpha-D-Man-(1->6)]-beta-D-Man-(1->4)-beta-D-GlcNAc-(1->4)-beta-D-GlcNAc}-L-Asn residue (CHEBI:60651)
- UDP-alpha-D-galactose [UDP-α-D-galactose(2−)]: CHEBI:66914; formula C15H22N2O17P2, charge -2; SMILES O=c1ccn([C@@H]2O[C@H](COP(=O)([O-])OP(=O)([O-])O[C@H]3O[C@H](CO)[C@H](O)[C@H](O)[C@H]3O)[C@@H](O)[C@H]2O)c(=O)[nH]1
Right side:
- an N(4)-{beta-D-Gal-(1->4)-beta-D-GlcNAc-(1->2)-alpha-D-Man-(1->3)-[beta-D-GlcNAc-(1->2)-alpha-D-Man-(1->6)]-beta-D-Man-(1->4)-beta-D-GlcNAc-(1->4)-beta-D-GlcNAc}-L-asparaginyl-[protein]: GENERIC:20264; reactive part an N(4)-{beta-D-Gal-(1->4)-beta-D-GlcNAc-(1->2)-alpha-D-Man-(1->3)-[beta-D-GlcNAc-(1->2)-alpha-D-Man-(1->6)]-beta-D-Man-(1->4)-beta-D-GlcNAc-(1->4)-beta-D-GlcNAc}-L-Asn residue (CHEBI:233541)
- UDP [UDP(3−)]: CHEBI:58223; formula C9H11N2O12P2, charge -3; SMILES O=c1ccn([C@@H]2O[C@H](COP(=O)([O-])OP(=O)([O-])[O-])[C@@H](O)[C@H]2O)c(=O)[nH]1
- H(+) [hydron]: CHEBI:15378; formula H, charge 1; SMILES [H+]
Reaction SMILES (left to right): *N[C@@H](CC(=O)N[C@@H]1O[C@H](CO)[C@@H](O[C@@H]2O[C@H](CO)[C@@H](O[C@@H]3O[C@H](CO[C@H]4O[C@H](CO)[C@@H](O)[C@H](O)[C@@H]4O[C@@H]4O[C@H](CO)[C@@H](O)[C@H](O)[C@H]4NC(C)=O)[C@@H](O)[C@H](O[C@H]4O[C@H](CO)[C@@H](O)[C@H](O)[C@@H]4O[C@@H]4O[C@H](CO)[C@@H](O)[C@H](O)[C@H]4NC(C)=O)[C@@H]3O)[C@H](O)[C@H]2NC(C)=O)[C@H](O)[C@H]1NC(C)=O)C(*)=O.O=C1C=CN([C@@H]2O[C@H](COP(=O)([O-])OP(=O)([O-])O[C@H]3O[C@H](CO)[C@H](O)[C@H](O)[C@H]3O)[C@@H](O)[C@H]2O)C(=O)N1>>*N[C@@H](CC(=O)N[C@@H]1O[C@H](CO)[C@@H](O[C@@H]2O[C@H](CO)[C@@H](O[C@@H]3O[C@H](CO[C@H]4O[C@H](CO)[C@@H](O)[C@H](O)[C@@H]4O[C@@H]4O[C@H](CO)[C@@H](O)[C@H](O)[C@H]4NC(C)=O)[C@@H](O)[C@H](O[C@H]4O[C@H](CO)[C@@H](O)[C@H](O)[C@@H]4O[C@@H]4O[C@H](CO)[C@@H](O[C@@H]5O[C@H](CO)[C@H](O)[C@H](O)[C@H]5O)[C@H](O)[C@H]4NC(C)=O)[C@@H]3O)[C@H](O)[C@H]2NC(C)=O)[C@H](O)[C@H]1NC(C)=O)C(*)=O.O=C1C=CN([C@@H]2O[C@H](COP(=O)([O-])OP(=O)([O-])[O-])[C@@H](O)[C@H]2O)C(=O)N1.[H+]
Status: approved, chemically balanced.

Enzymes curated in Swiss-Prot (4 proteins, 4 organisms):
- Homo sapiens (Human): B4GALT1, Beta-1,4-galactosyltransferase 1 (P15291; physiological direction left-to-right; experimental; PMID:29133956, PMID:38321209)
- Bos taurus (Bovine): B4GALT1, Beta-1,4-galactosyltransferase 1 (P08037; physiological direction left-to-right; by similarity)
- Mus musculus (Mouse): B4galt1, Beta-1,4-galactosyltransferase 1 (P15535; physiological direction left-to-right; by similarity)
- Rattus norvegicus (Rat): B4galt1, Beta-1,4-galactosyltransferase 1 (P80225; physiological direction left-to-right; by similarity)

Literature: PMID:29133956, PMID:38321209
